Reaction: dolichyl phosphate + G10596 = dolichyl beta-D-mannosyl phosphate + G10595
Not balanced or not checked.
Compounds:
- dolichyl phosphate (MNXM1107957; chebi:16214), C25H45O4P, charge 0, SMILES CC(C)=CCC/C(C)=C/CC/C(C)=C/CC/C(C)=C\CCC(C)CCOP(=O)(O)O
- G10596 (MNXM9265; keggG:G10596)
- dolichyl beta-D-mannosyl phosphate (MNXM733595; chebi:17624), C31H55O9P, charge 0, SMILES CC(C)=CCC/C(C)=C/CC/C(C)=C/CC/C(C)=C\CCC(C)CCOP(=O)(O)O[C@@H]1O[C@H](CO)[C@@H](O)[C@H](O)[C@@H]1O
- G10595 (MNXM9262; keggG:G10595)

The same reaction in each source database:
- KEGG: Dolichyl phosphate D-mannose + G10595 <=> Dolichyl phosphate + G10596
- ModelSEED: Dolichyl phosphate D-mannose + G10595 = Dolichyl phosphate + G10596

Names: curculin-like (mannose-binding) lectin family protein; R_R06259_c; dolichyl-P-Man:Man6GlcNAc2-PP-dolichol alpha-1,2-mannosyltransferase
EC numbers: 2.4.1.-; 2.4.1.259 (dolichyl-P-Man:Man6GlcNAc2-PP-dolichol alpha-1,2-mannosyltransferase)
Source identifiers: KEGG R06259, ModelSEED rxn31304
MetaNetX MNXR110093
